RHEA:26510: L-proline amide hydrolase

Enzyme classification: EC 3.5.1.101, L-proline amide hydrolase
Equation: L-prolinamide + H2O = L-proline + NH4(+)
Left side:
- L-prolinamide [(2S)-2-carbamoylpyrrolidin-1-ium]: CHEBI:58495; formula C5H11N2O, charge 1; SMILES NC(=O)[C@@H]1CCC[NH2+]1
- H2O [water]: CHEBI:15377; formula H2O, charge 0; SMILES O
Right side:
- L-proline [L-proline zwitterion]: CHEBI:60039; formula C5H9NO2, charge 0; SMILES O=C([O-])[C@@H]1CCC[NH2+]1
- NH4(+) [ammonium]: CHEBI:28938; formula H4N, charge 1; SMILES [NH4+]
Reaction SMILES (left to right): NC(=O)[C@@H]1CCC[NH2+]1.[H]O[H]>>O=C([O-])[C@@H]1CCC[NH2+]1.[H][N+]([H])([H])[H]
Status: approved, chemically balanced.
Cross-references: KEGG R09650; MetaCyc RXN-10758
Specific form of: a monocarboxylic acid amide + H2O = a monocarboxylate + NH4(+) (RHEA:12020)

Enzymes curated in Swiss-Prot (3 proteins, 3 organisms):
- Pseudomonas azotoformans: laaA, L-amino acid amidase (Q76KX0; experimental; PMID:15066172)
- Saccharolobus solfataricus (strain ATCC 35092 / DSM 1617 / JCM 11322 / P2) (Sulfolobus solfataricus): SSO2122, Amidase (P95896; physiological direction left-to-right; experimental; PMID:11453462)
- Pseudomonas fluorescens (strain SBW25): laaA, L-amino acid amidase (C3K630; by similarity)

Literature: PMID:15066172
